Pathway: IMP biosynthesis via de novo pathway
Organism: Saccharolobus islandicus (strain L.S.2.15 / Lassen #1) (Sulfolobus islandicus)

Class: Purine metabolism

Sub-pathway: 5-amino-1-(5-phospho-D-ribosyl)imidazole from N(2)-formyl-N(1)-(5-phospho-D-ribosyl)glycinamide
Step 1 of 2: Phosphoribosylformylglycinamidine synthase subunit PurL, gene purL (LS215_1611), UniProt C3MQF3, EC 6.3.5.3
  N(2)-formyl-N(1)-(5-phospho-beta-D-ribosyl)glycinamide + L-glutamine + ATP + H2O = 2-formamido-N(1)-(5-O-phospho-beta-D-ribosyl)acetamidine + L-glutamate + ADP + phosphate + H(+) [RHEA:17129]
  Location: Cytoplasm
  Evidence for the pathway: by sequence model
